Gluconeogenesis in Bombyx mori (Silk moth)

Class: Carbohydrate biosynthesis

Member: Triosephosphate isomerase, gene Tpi, UniProt P82204, EC 5.3.1.1
  D-glyceraldehyde 3-phosphate = dihydroxyacetone phosphate [RHEA:18585]
  Evidence for the pathway: curator inference
